Iron-sulfur cluster biosynthesis in Escherichia coli O9:H4 (strain HS)

Class: Cofactor biosynthesis

Member: Cysteine desulfurase IscS, gene iscS (EcHS_A2681), UniProt A8A336, EC 2.8.1.7
  (sulfur carrier)-H + L-cysteine = (sulfur carrier)-SH + L-alanine [RHEA:43892]
  Cofactors: pyridoxal 5'-phosphate
  Location: Cytoplasm
  Evidence for the pathway: by sequence model
Member: Cysteine desulfuration protein SufE, gene sufE (EcHS_A1760), UniProt A8A0M5
  Location: Cytoplasm
  Function: Participates in cysteine desulfuration mediated by SufS. Cysteine desulfuration mobilizes sulfur from L-cysteine to yield L-alanine and constitutes an essential step in sulfur metabolism for biosynthesis of a variety of sulfur-containing biomolecules. Functions as a sulfur acceptor for SufS, by mediating the direct transfer of the sulfur atom from the S-sulfanylcysteine of SufS, an intermediate product of cysteine desulfuration process.
  Evidence for the pathway: by sequence model
Member: Cysteine desulfurase, gene sufS (EcHS_A1761), UniProt A8A0M6, EC 2.8.1.7, 4.4.1.16
  (sulfur carrier)-H + L-cysteine = (sulfur carrier)-SH + L-alanine [RHEA:43892]
  L-selenocysteine + AH2 = hydrogenselenide + L-alanine + A + H(+) [RHEA:11632]
  Cofactors: pyridoxal 5'-phosphate
  Location: Cytoplasm
  Evidence for the pathway: by sequence model
